KEL: innate immunity interactions
Curated in InnateDB. Organism: Homo sapiens.

KEL cleaves EDN1 (protein cleavage; KEL as enzyme, EDN1 as enzyme). protease assay, PMID 10438732